Kinetic measurements of one enzymatic reaction
Homo sapiens: unspecific monooxygenase (EC 1.14.14.1), CYP3A4 (P08684). Source: Roles of cytochromes P450 1A2 and 3A4 in the oxidation of estradiol and estrone in human liver microsomes (PMID 9625734).
  - forward direction; tissue liver

Reaction: H+ + NADPH + O2 + Estrone <-> H2O + NADP+ + 16alpha-Hydroxyestrone (SABIO-RK)